Glycolysis in Pseudarthrobacter chlorophenolicus (strain ATCC 700700 / DSM 12829 / CIP 107037 / JCM 12360 / KCTC 9906 / NCIMB 13794 / A6) (Arthrobacter chlorophenolicus)

Class: Carbohydrate degradation

Sub-pathway: pyruvate from D-glyceraldehyde 3-phosphate
Step 2 of 5: Phosphoglycerate kinase, gene pgk (Achl_1829), UniProt B8H7M5, EC 2.7.2.3
  (2R)-3-phosphoglycerate + ATP = (2R)-3-phospho-glyceroyl phosphate + ADP [RHEA:14801]
  Location: Cytoplasm
  Evidence for the pathway: by sequence model
Step 3 of 5: 2,3-bisphosphoglycerate-dependent phosphoglycerate mutase, gene gpmA (Achl_0847), UniProt B8HCQ9, EC 5.4.2.11
  (2R)-2-phosphoglycerate = (2R)-3-phosphoglycerate [RHEA:15901]
  Evidence for the pathway: by sequence model
Step 4 of 5: Enolase, gene eno (Achl_1220), UniProt B8HEU5, EC 4.2.1.11
  (2R)-2-phosphoglycerate = phosphoenolpyruvate + H2O [RHEA:10164]
  Cofactors: Mg(2+)
  Location: Cytoplasm. Secreted. Cell surface
  Evidence for the pathway: by sequence model
